Type: stimulus
Organism: Homo sapiens

Targets:
- [this stimulus] down-regulates the activity of FUS by relocalization (indirect). PMID 33172210
- [this stimulus] down-regulates the activity of HNRNPA1 by relocalization (indirect). PMID 33172210
- [this stimulus] down-regulates the activity of TARDBP by relocalization (indirect). PMID 33172210

Regulator: Osmotic_stress
Identifier: SIGNOR-ST28